Transport systems of one family in the Transporter Classification Database (Putative transport proteins).

Orf3b or NS3b of 140 aas and 3 putative TMSs
  Example: NS3b of Betacoronavirus Erinaceus/VMC/DEU/2012
  Protein: YP_009513012.1 - ORF 3b - Betacoronavirus Erinaceus/VMC/DEU/2012 - 3 TMS

NS3b protein of 109 aas and 1 or 2 TMSs of low hydrophobicity.
  Example: NS3b of Betacoronavirus England 1
  Protein: YP_007188581.1 - NS3B protein - Betacoronavirus England 1

Orf4a of 119 aas and maybe 1 TMS of low hydrophobicity.
  Example: Orf4a of Pipistrellus bat coronavirus HKU5
  Protein: AWH65912.1 - ORF4a - Pipistrellus bat coronavirus HKU5

Together, these records describe The Coronavirus Non-Structural Protein 3B (CV-NS3b) Family (TC 9.B.378).